Pimeloyl-CoA biosynthesis in Bacillus amyloliquefaciens (Bacillus velezensis)

Class: Metabolic intermediate metabolism

Sub-pathway: pimeloyl-CoA from pimelate
Step 1 of 1: 6-carboxyhexanoate--CoA ligase, gene bioW, UniProt Q70JY7, EC 6.2.1.14
  heptanedioate + ATP + CoA = 6-carboxyhexanoyl-CoA + AMP + diphosphate [RHEA:14781]
  Cofactors: Mg(2+)
  Function: Catalyzes the transformation of pimelate into pimeloyl-CoA with concomitant hydrolysis of ATP to AMP.
  Evidence for the pathway: by sequence model
